Organism: Homo sapiens

Regulation collected from pathway and interaction resources:
- HCFC1 (Host cell factor 1) activates [this complex] [SIGNOR; PMID 12670868]

Intercellular roles and location: intracellular

Target: ASH2L+SETD1A+WDR5
Identifier: complex of O15047_P61964_Q9UBL3